4-hydroxy-2,5-dimethyl-3(2H)-furanone (cpd22598) in ModelSEED biochemistry

formula C6H8O3, charge 0, mass 127.0; SMILES Cc1oc(C)c(O)c1O; InChIKey IIGLVVZHSDZGOL-UHFFFAOYSA-N

Synonyms: 2,5-Dimethyl-3-hydroxy-4-oxo-4,5-dihydrofuran; 2,5-Dimethyl-4-hydroxy-2,3-dihydrofuran-3-one; 2,5-Dimethyl-4-hydroxy-3(2H)-furanone; 2,5-dimethyl-4-hydroxy-3(2H)-furanone; 4-Hydroxy-2,5-dimethylfuran-3(2H)-one; 4-hydroxy-2,5-dimethyl-furan-3(2H)-one; 4-hydroxy-2,5-dimethylfuran-3-one; CPD-10198

KEGG C20717; MetaCyc CPD-10198; ChEBI 76247

Formed in:
- NADPH + H+ + (2E)-ethylidene-4-hydroxy-5-methyl-3(2H)-furanone => NADP + 4-hydroxy-2,5-dimethyl-3(2H)-furanone (rxn25668)
- 2 H+ + 2,5-dimethyl-4-hydroxy-3(2H)-furanone 6'O-malonyl-beta-D-glucopyranoside => beta-D-Glucose + 4-hydroxy-2,5-dimethyl-3(2H)-furanone (rxn25676)
- NADH + H+ + (2E)-ethylidene-4-hydroxy-5-methyl-3(2H)-furanone => NAD + 4-hydroxy-2,5-dimethyl-3(2H)-furanone (rxn40347, EC 1.3.1.105)
Consumed in:
- 4-hydroxy-2,5-dimethyl-3(2H)-furanone <=> furaneol (enol form) (rxn25673)
- UDP-glucose + 4-hydroxy-2,5-dimethyl-3(2H)-furanone => UDP + H+ + 2,5-dimethyl-4-hydroxy-3(2H)-furanone 6'O-malonyl-beta-D-glucopyranoside (rxn45741, EC 2.4.1.M28)
- 4-hydroxy-2,5-dimethyl-3(2H)-furanone + NAD-P-OR-NOP <=> H+ + NADH-P-OR-NOP + (2E)-ethylidene-4-hydroxy-5-methyl-3(2H)-furanone (rxn48328)